Glycerolipid degradation in an organism that the file does not name
Subsystem of OptFlux repository model iMA871, a genome-scale metabolic model of an organism that the file does not name. It holds 2 reactions and 13 genes.

reaction | equation | compartment | EC | gene rule | PMID
Triacylglycerol lipase | H2O_H2O + Triacylglycerol => 0.024 Dodecanoate + 0.012 Tetradecenoate_C14H25O2 + Diacylglycerol + 0.013 Tetradecanoate + 0.006 Eicosanoate + 0.002 Pentadecanoate_C15H29O2 + 0.154 Hexadecanoate + 0.02 Hexadecenoate_C16H29O2 + 0.008 Hexadecadienoate_C16H27O2 + 0.026 Octadecanoate + 0.374 Octadecenoate_C18H33O2 + 0.327 Octadecadienoate_C18H31O2 + 0.002 Heptadecanoate_C17H34O2 + 0.032 Octadecatrienoate_C18H29O2 | cytoplasm | 3.1.1.3 | (((((((((((g50877 or g191506) or g177254) or g53361) or g39997) or g212664) or g189135) or g43311) or g50087) or g185927) or g191767) or g185301) or g193610 | -
Triacylglycerol lipase | H2O_H2O + Diacylglycerol => Monoacylglycerol + 0.024 Dodecanoate + 0.012 Tetradecenoate_C14H25O2 + 0.013 Tetradecanoate + 0.006 Eicosanoate + 0.002 Pentadecanoate_C15H29O2 + 0.154 Hexadecanoate + 0.02 Hexadecenoate_C16H29O2 + 0.008 Hexadecadienoate_C16H27O2 + 0.026 Octadecanoate + 0.374 Octadecenoate_C18H33O2 + 0.327 Octadecadienoate_C18H31O2 + 0.002 Heptadecanoate_C17H34O2 + 0.032 Octadecatrienoate_C18H29O2 | cytoplasm | 3.1.1.3 | (((((((((((g50877 or g191506) or g177254) or g53361) or g39997) or g212664) or g189135) or g43311) or g50087) or g185927) or g191767) or g185301) or g193610 | -

Genes: g50877, g191506, g177254, g53361, g39997, g212664, g189135, g43311, g50087, g185927, g191767, g185301, g193610